Receptor: Itgae
Organism: Mus musculus
Protein name: Integrin alpha-E

Ligands in cell-cell communication lists:
1. Cdh1 (Cadherin-1): listed by Cain 2020, CellTalkDB, ConnectomeDB2025, NicheNet v1, Skelly 2018; inferred from the human pair; PMID 17325197, 10790430, 12434297, 7969453, 9233649, 9425167
2. A0A0R4IZW5: listed by OmniPath ligrecextra; stimulation; PMID 7969453, 12434297
3. Itgb7 (Integrin beta-7): listed by NicheNet v1; predicted